Causal activity model. Organism: Saccharomyces cerevisiae S288C.

Other statements:
- ATG4 (located in cytoplasm) [PMID 22240591]
- ATG4 (located in nucleus) [PMID 22240591]

Gene products: ATG4

Model: enabled by ATG4 Scer